Urea degradation in Mycolicibacterium vanbaalenii (strain DSM 7251 / JCM 13017 / BCRC 16820 / KCTC 9966 / NRRL B-24157 / PYR-1) (Mycobacterium vanbaalenii)

Class: Nitrogen metabolism

Sub-pathway: CO(2) and NH(3) from urea (urease route)
Step 1 of 1: Urease subunit gamma, gene ureA (Mvan_3084), UniProt A1T9N6, EC 3.5.1.5
  urea + 2 H2O + H(+) = hydrogencarbonate + 2 NH4(+) [RHEA:20557]
  Location: Cytoplasm
  Evidence for the pathway: by sequence model
Step 1 of 1: Urease subunit beta, gene ureB (Mvan_3083), UniProt A1T9N5, EC 3.5.1.5
  urea + 2 H2O + H(+) = hydrogencarbonate + 2 NH4(+) [RHEA:20557]
  Location: Cytoplasm
  Evidence for the pathway: by sequence model
Step 1 of 1: Urease subunit alpha, gene ureC (Mvan_3082), UniProt A1T9N4, EC 3.5.1.5
  urea + 2 H2O + H(+) = hydrogencarbonate + 2 NH4(+) [RHEA:20557]
  Cofactors: Ni cation
  Location: Cytoplasm
  Evidence for the pathway: by sequence model
